Pathway: 3-phenylpropanoate degradation
Organism: Rhodococcus sp

Class: Aromatic compound metabolism

Member: 2,3-dihydroxyphenylpropionate/2,3-dihydroxicinnamic acid 1,2-dioxygenase, gene mhpB, UniProt Q9KH19, EC 1.13.11.16
  3-(2,3-dihydroxyphenyl)propanoate + O2 = (2Z,4E)-2-hydroxy-6-oxonona-2,4-dienedioate + H(+) [RHEA:23840] PMID:10068799
  (2E)-3-(2,3-dihydroxyphenyl)prop-2-enoate + O2 = (2Z,4E,7E)-2-hydroxy-6-oxonona-2,4,7-trienedioate + H(+) [RHEA:25054] PMID:10068799
  Cofactors: Fe(2+)
